A tailoring enzyme of natural product biosynthesis.

Organism: Amycolatopsis orientalis HCCB10007 (ATCC43491)
Cluster: vancomycin (MIBiG BGC0000455)
Cofactors: Heme, Fe

Reaction 1: cyclization, oxidation. Introduces the second biaryl-ether crosslink between bht2 and hpg4 in the vancomycin and balhimycin precursor. The reaction occurs while the vancomycin precursor is bound to the PCP of module 6 or 7. The enzyme only accepts the chlorinated precursor.
  CN[C@H](CC(C)C)C(=O)N[C@@H](C(=O)N[C@@H](CC(N)=O)C(=O)N[C@H]1C(=O)N[C@H](c2ccc(O)cc2)C(=O)N[C@H](C(=O)N[C@H](C(=O)SCCNC(=O)CCNC(=O)[C@H](O)C(C)(C)COP(=O)(O)O)c2cc(O)cc(O)c2)[C@@H](O)c2ccc(c(Cl)c2)Oc2cc1ccc2O)[C@@H](O)c1ccc(O)c(Cl)c1 => CN[C@H](CC(C)C)C(=O)N[C@H]1C(=O)N[C@@H](CC(N)=O)C(=O)N[C@H]2C(=O)N[C@H](c3ccc(O)cc3)C(=O)N[C@H](C(=O)N[C@H](C(=O)SCCNC(=O)CCNC(=O)[C@H](O)C(C)(C)COP(=O)(O)O)c3cc(O)cc(O)c3)[C@@H](O)c3ccc(c(Cl)c3)Oc3cc2cc(c3O)Oc2ccc(cc2Cl)[C@@H]1O (Introduces the second biaryl-ether crosslink between bht2 and hpg4 in the vancomycin and balhimycin precursor) [intermediate]
  reaction SMARTS: [#6:78]-[#7:77]-[#6@H:76](-[#6:75]-[#6:74](-[#6:72])-[#6:73])-[#6:71](=[O:70])-[#7:69]-[#6@H:68](-[#6@@H:3](-[#8:2])-[c:7]1[c:8][c:9][c:10](-[#8:101])[c:5]([Cl:4])[c:6]1)-[#6:67](=[O:66])-[#7:65]-[#6@@H:64](-[#6:63]-[#6:62](-[#7:61])=[O:60])-[#6:59](=[O:58])-[#7:57]-[#6@@H:56]-1-[c:15]2[c:16][c:17][c:12](-[#8:11])[c:13](-[#8:18]-[c:21]3[c:20][c:19][c:24]([c:23][c:22]3[Cl:1])-[#6@H:26](-[#8:25])-[#6@H:48](-[#7:49]-[#6:51](=[O:50])-[#6@H:52](-[#7:53]-[#6:55]-1=[O:54])-[c:31]1[c:30][c:29][c:28](-[#8:27])[c:33][c:32]1)-[#6:47](=[O:46])-[#7:45]-[#6@H:44](-[#6:43](=[O:42])-[#16:99]-[#6:98]-[#6:97]-[#7:96]-[#6:94](=[O:95])-[#6:93]-[#6:92]-[#7:91]-[#6:89](=[O:90])-[#6@H:88](-[#8:100])[C:80]([#6:79])([#6:81])[#6:82]-[#8:83][P:84]([#8:86])([#8:87])=[O:85])-[c:41]1[c:34][c:36](-[#8:35])[c:37][c:39](-[#8:38])[c:40]1)[c:14]2>>[#6:78]-[#7:77]-[#6@H:76](-[#6:75]-[#6:74](-[#6:73])-[#6:72])-[#6:71](=[O:70])-[#7:69]-[#6@@H:68]-1-[#6@@H:3](-[#8:2])-[c:7]2[c:8][c:9][c:10](-[#8:101]-[c:17]3[c:16][c:15]-4[c:14][c:13](-[#8:18]-[c:21]5[c:20][c:19][c:24]([c:23][c:22]5[Cl:1])-[#6@H:26](-[#8:25])-[#6@H:48](-[#7:49]-[#6:51](=[O:50])-[#6@H:52](-[#7:53]-[#6:55](=[O:54])-[#6@@H:56]-4-[#7:57]-[#6:59](=[O:58])-[#6@H:64](-[#6:63]-[#6:62](-[#7:61])=[O:60])-[#7:65]-[#6:67]-1=[O:66])-[c:31]1[c:32][c:33][c:28](-[#8:27])[c:29][c:30]1)-[#6:47](=[O:46])-[#7:45]-[#6@H:44](-[#6:43](=[O:42])-[#16:99]-[#6:98]-[#6:97]-[#7:96]-[#6:94](=[O:95])-[#6:93]-[#6:92]-[#7:91]-[#6:89](=[O:90])-[#6@H:88](-[#8:100])[C:80]([#6:81])([#6:79])[#6:82]-[#8:83][P:84]([#8:87])([#8:86])=[O:85])-[c:41]1[c:40][c:39](-[#8:38])[c:37][c:36](-[#8:35])[c:34]1)[c:12]3-[#8:11])[c:5]([Cl:4])[c:6]2
  evidence: In vitro assay; doi:10.1021/acschembio.7b00456
Reaction 2: cyclization, oxidation. The reaction might be less specific than depicted in the reaction SMARTS. There is no detailed study on the specificity so far. The reaction occurs probably while the precursor peptide backbone is bound to the NRPS as shown for the closely related vancomycin biosynthesis (doi:10.1002/ANIE.200461278).
  CC(C)CC(N)C(=O)NC(C(=O)NC(CC(N)=O)C(=O)NC1C(=O)NC(c2ccc(O)cc2)C(=O)NC(C(=O)O)C(O)c2ccc(c(Cl)c2)Oc2cc1ccc2O)C(O)c1ccc(O)c(Cl)c1 => CC(C)CC(N)C(=O)NC1C(=O)NC(CC(N)=O)C(=O)NC2C(=O)NC(c3ccc(O)cc3)C(=O)NC(C(=O)O)C(O)c3ccc(c(Cl)c3)Oc3cc2cc(c3O)Oc2ccc(cc2Cl)C1O [intermediate]
  reaction SMARTS: [#6:1]-[#6:2](-[#6:67])-[#6:3]-[#6:4](-[#7:66])-[#6:5](=[#8:65])-[#7:6]-[#6:7](-[#6:55](-[#8:64])-[#6:56]1:[#6:63]:[#6:62]:[#6:60](-[#8:61]):[#6:58](-[Cl:59]):[#6:57]:1)-[#6:8](=[#8:54])-[#7:9]-[#6:10](-[#6:50]-[#6:51](-[#7:53])=[#8:52])-[#6:11](=[#8:49])-[#7:12]-[#6:13]1-[#6:42](=[#8:43])-[#7:41]-[#6:33](-[#6:34]2:[#6:40]:[#6:39]:[#6:37](-[#8:38]):[#6:36]:[#6:35]:2)-[#6:31](=[#8:32])-[#7:30]-[#6:26](-[#6:27](-[#8:29])=[#8:28])-[#6:24](-[#8:25])-[#6:21]2:[#6:22]:[#6:23]:[#6:18](:[#6:19](-[Cl:44]):[#6:20]:2)-[#8:17]-[#6:16]2:[#6:45](:[#6:47]:[#6:48]:[#6:14]-1:[#6:15]:2)-[#8:46]>>[#6:1]-[#6:2](-[#6:67])-[#6:3]-[#6:4](-[#7:66])-[#6:5](=[#8:65])-[#7:6]-[#6:7]1-[#6:55](-[#8:64])-[#6:56]2:[#6:63]:[#6:62]:[#6:60](-[#8:61]-[#6:47]3:[#6:48]:[#6:14]4:[#6:15]:[#6:16](:[#6:45]:3-[#8:46])-[#8:17]-[#6:18]3:[#6:23]:[#6:22]:[#6:21](-[#6:24](-[#6:26](-[#7:30]-[#6:31](-[#6:33](-[#7:41]-[#6:42](=[#8:43])-[#6:13]-4-[#7:12]-[#6:11](=[#8:49])-[#6:10](-[#6:50]-[#6:51](-[#7:53])=[#8:52])-[#7:9]-[#6:8]-1=[#8:54])-[#6:34]1:[#6:40]:[#6:39]:[#6:37](-[#8:38]):[#6:36]:[#6:35]:1)=[#8:32])-[#6:27](-[#8:29])=[#8:28])-[#8:25]):[#6:20]:[#6:19]:3-[Cl:44]):[#6:58](-[Cl:59]):[#6:57]:2
  evidence: Knock-out studies; doi:10.1002/1521-3773(20011217)40:24<4688::AID-ANIE4688>3.0.CO;2-M, doi:10.1016/j.jbiotec.2006.04.009

References: doi:10.1021/acschembio.7b00456, doi:10.1016/j.jbiotec.2006.04.009, doi:10.1128/AAC.43.7.1565, doi:10.1002/1521-3773(20011217)40:24<4688::AID-ANIE4688>3.0.CO;2-M

The enzyme is OxyA, Cytochrome P450 (MITE MITE0000038; uniprot UPI00021436EE, genpept AEI58868.1).